Bile acid biosynthetic pathways
Bile Acid Metabolism and Signaling. John Y. L. Chiang. Compr Physiol. ;3(3):1191-1212. PMC4422175, F1

Bile acid biosynthetic pathways. Two major bile acid biosynthetic pathways are shown. The neutral (or classic) pathway is initiated by cholesterol 7α-hydroxylase (CYP7A1) located in the endoplasmic reticulum of the liver, whereas the acidic (or alternative) pathway is initiated by mitochondrial sterol 27-hydroxylase (CYP27A1). There are three sterol hydroxylases that convert cholesterol to oxysterols: CYP27A1 in macrophages and other tissues, microsomal sterol 25-hydroxylase in liver microsomes, and sterol 24-hydroxylase (CYP46A1) in the brain. Oxysterol 7α-hydroxylase (CYP7B1) is nonspecific and catalyzes hydroxylation of 27- and 25-hydroxycholesterol to 3β, 7α-dihydroxy-5-cholestenoic acid and 5-cholesten-3β, 7α, 25-triol, respectively. A brain-specific oxysterol 7α-hydroxylase (CYP39A1) catalyzes hydroxylation of 24-hydroxycholesterol to 5-cholesten-3β, 7α, 24(S)-triol. These oxysterols could be converted to CDCA if transported to the liver. In the liver, 3β-hydoxysteroid dehydrogenase (3βHSD, HSD3B7) convert 7α-hydroxycholesterol to 7α-hydroxy-4-cholesten-3-one (C4), which is converted to 7α, 12α-dihydroxy-4-cholesten-3-one by a sterol 12α-hydroxylase (CYP8B1), leading to synthesis of cholic acid (CA). Without 12α-hydroxylation, the pathway produces CDCA. Aldos-keto reductase 1D1 (AKR1D1) and AKR1C1 catalyze isomerization and saturation of the steroid ring. Then CYP27A1 catalyzes steroid side-chain oxidation to form cholestanoic acids, THCA, and DHCA. Bile acid-Co-A synthase (BACS) or very long-chain Co-A synthase (VLCS) in the endoplasmic reticulum (ER) ligates Co-A to the carboxyl groups. Bile acid thioesters are transported into peroxisomes, where an α-methylacyl-CoA racemase (AMACR) converts the methyl group from 25(R) to 25(S) conformation, and three peroxisomal β-oxidation enzymes, branched-chain acyl-CoA oxidase, D-bifunctional enzyme, and thiolase (or sterol carrier protein x) catalyze oxidative cleavage of a propionyl group from the steroid side-chain to form cholyl-CoA and chenodeoxycholyl-CoA. Cytosolic or peroxisomal bile acid: amino-acid transferase (BAAT) catalyzes conjugation of amino acids, glycine or taurine to the carboxyl group of cholyl-CoA and chenodeoxycholyl-CoA to form tauro- or glycol-conjugated CA or CDCA. ER: endoplasmic reticulum.

Possible Homo sapiens genes, matched automatically to the figure's text: CYP27A1, CYP46A1, CYP7B1, CYP39A1, HSD3B7, CYP8B1, AKR1D1, AKR1C4
